Category: G protein-coupled receptors, Class C orphans
Organism: Homo sapiens
Source: HGNC, mainclass

Members (7):
1. GPR156, GPR158, GPR179, GPRC5A, GPRC5B, GPRC5C, GPRC5D